ascc1 (ZFIN:ZDB-GENE-050417-80)
Organism: Danio rerio
Type: Gene Ontology causal activity model

Annotated activities:
- ascc1 acts causally upstream of or within axonogenesis [PMID 26924529]
- ascc1 acts causally upstream of or within thigmotaxis [PMID 26924529]
- ascc1 acts causally upstream of or within neuromuscular junction development [PMID 26924529]
- ascc1 acts causally upstream of or within myotome development [PMID 26924529]